MAP2K7 (mitogen-activated protein kinase kinase 7)
Homo sapiens, iPTMnet

Substrates (phosphorylation sites) (7):
- MAPK14 (mitogen-activated protein kinase 14): Y182 (neXtProt); PMID 11062067
- MAPK10 (mitogen-activated protein kinase 10): T221 (neXtProt); T221 (SIGNOR); T221 (UniProt); PMID 11062067, 15911620, 10715136
- IRS1 (insulin receptor substrate 1): S312 (SIGNOR); PMID 17360977
- MAPK8 (mitogen-activated protein kinase 8): T183 (HPRD); T183 (neXtProt); Y185 (neXtProt); T183 (SIGNOR); Y185 (SIGNOR); T183 (UniProt); PMID 11062067, 18669648, 18691976, 11390361, 18436711, 9207092, 9312068
- MAPK9 (mitogen-activated protein kinase 9): S407 (HPRD); T183 (HPRD); T404 (HPRD); Y185 (HPRD); T183 (neXtProt); T183 (SIGNOR); Y185 (SIGNOR); T183 (UniProt); PMID 11062067, 9890973
- FADD (Fas associated via death domain): S194 (SIGNOR); PMID 15001534
- MAPK13 (mitogen-activated protein kinase 13): T180 (UniProt); Y182 (UniProt); PMID 9374491
